Candidate Homo sapiens genes, from OCR of the figure and alias matching: NOS2, NOS3, NOS1

Caption: Simplified scheme showing the biosynthetic pathway for nitric oxide (NO) production in vivo.
Paper: Changes in renal hemodynamics and structure in the aging kidney; sexual dimorphism and the nitric oxide system. Chris Baylis. Exp Gerontol. ;40(4):271-278. PMC2756822, Fig. 5
Pathway figure: Simplified scheme showing the biosynthetic pathway for nitric oxide (NO) production in vivo
